Curated chemical-gene interactions, Comparative Toxicogenomics Database
Organism: Rattus norvegicus

The compound results in increased expression of mRNA:
- Hmox1, Nqo1, Srxn1, Txnrd1 (PMID 28790194)

The compound results in increased activity of protein:
- Nqo1 (PMID 28790194)

Effects on cell and tissue processes:
- the compound inhibits the reaction [Ozone results in increased cell population proliferation], in Lung, Neutrophils (PMID 28790194)
- the compound inhibits the reaction [Ozone results in increased cell population proliferation], in Lung, Leukocytes, Mononuclear (PMID 28790194)
- the compound inhibits the reaction [Ozone results in decreased glutathione biosynthetic process], in Lung (PMID 28790194)

Compound: 3-(pyridin-3-ylsulfonyl)-5-(trifluoromethyl)-2H-chromen-2-one (MeSH C000623021)
